Reaction: NADP+ + Hexanoyl-[acp] <-> H+ + NADPH + trans-Hex-2-enoyl-[acp] (SABIO-RK)